CDK14 (cyclin-dependent kinase 14)
Signalling relations curated in SPIKE. Organism: Homo sapiens.

- Member of: CDKs (family)
- Upstream: MYC inhibits (-) CDK14 by transcription regulation. MYC putative target genes [Zeller 2006, PMID 17093053]
- Interacts with: IGHA2 (Y2H) [PMID 17145710, 17353931]; CDKN1A (Y2H) [PMID 17517622]; YWHAQ (Y2H) [PMID 17145710]; CCNY [PMID 19524571]; YWHAB (Y2H) [PMID 17145710]; YWHAH (Y2H) [PMID 16775625, 17145710]; YWHAE (Y2H) [PMID 17145710]